Modular organization of the uncharacterized iterative PKS-NRPS encoded by psoA (12.3 kb) and C-methylation activity of PsoF
Elucidation of Pseurotin Biosynthetic Pathway Points to Trans-Acting C-Methyltransferase and Source of Chemical Diversity Generation. Yuta Tsunematsu, et al. Angew Chem Int Ed Engl. ;53(32):8475-8479. PMC4605568, F1

Modular organization of the uncharacterized iterative PKS-NRPS encoded by psoA (12.3 kb) and C-methylation activity of PsoF. Abbreviations: KS, ketosynthase; AT, acyltransferase; DH, dehydratase; MT, methyltransferase; MT*, partially active methyltransferase; KR, ketoreductase; ACP, acyl carrier protein; C, condensation; A, adenylation; T, thiolation; R, reductase; SAM, S-adenosyl-L-methionine. (A) Proposed biosynthetic pathway for the formations of 8 and 22. The iterative PKS–NRPS is shown with its predicted core domains. Pathways toward formation of 8 vs. 22 depending on the presence of PsoF are shown. (B) C-methylation of the polyketide backbone core by the MT domain of PsoF. Functional analysis was performed with a chemically synthesized NAC thioester 25, which was converted into a methylated product 26 by PsoF.
